EC 1.1.1.386, ipsdienol dehydrogenase (SABIO-RK enzyme)
Class: Oxidoreductases > Acting on the CH-OH group of donors > With NAD(+) or NADP(+) as acceptor

Reactions measured:
- NADP+ + (4R)-Ipsdienol <-> H+ + NADPH + Ipsdienone